MNXR145766: quinone reductase

Reaction: H(+) + menaquinone-6 + NADPH = NADP(+) + menaquinol-6
Mass and charge balanced.
EC numbers: 1.6.5.2 (NAD(P)H dehydrogenase (quinone))

The same reaction in each source database:
- ModelSEED rxn10995 (quinone reductase; DT-diaphorase; NAD(P)H dehydrogenase; NAD(P)H dehydrogenase (quinone); NAD(P)H menadione reductase; NAD(P)H-quinone dehydrogenase; NAD(P)H-quinone oxidoreductase; NAD(P)H2 dehydrogenase (quinone); NAD(P)H: (quinone-acceptor)oxidoreductase; NAD(P)H: menadione oxidoreductase; NAD(P)H:(quinone-acceptor) oxidoreductase; NAD(P)H:quinone oxidoreductase; NADH-menadione reductase; NADPHQuinoneReductase; NQO1; NQOR-RXN.c.metaexp.CPD-12124_CPD-9724_NADP_NADPH; QR1; dehydrogenase, reduced nicotinamide adenine dinucleotide (phosphate, quinone); diaphorase; flavoprotein NAD(P)H-quinone reductase; menadione oxidoreductase; menadione reductase; naphthoquinone reductase; p-benzoquinone reductase; phylloquinone reductase; reduced NAD(P)H dehydrogenase; reduced nicotinamide-adenine dinucleotide (phosphate) dehydrogenase; viologen accepting pyridine nucleotide oxidoreductase; vitamin K reductase; vitamin-K reductase): NADPH + H+ + Menaquinone6 = NADP + Menaquinol6
- ModelSEED rxn36886 (quinone reductase; DT-diaphorase; NAD(P)H dehydrogenase; NAD(P)H dehydrogenase (quinone); NAD(P)H menadione reductase; NAD(P)H-quinone dehydrogenase; NAD(P)H-quinone oxidoreductase; NAD(P)H2 dehydrogenase (quinone); NAD(P)H: (quinone-acceptor)oxidoreductase; NAD(P)H: menadione oxidoreductase; NAD(P)H:(quinone-acceptor) oxidoreductase; NAD(P)H:quinone oxidoreductase; NADH-menadione reductase; NADPHQuinoneReductase; NQO1; NQOR-RXN.d.metaexp.CPD-12124_CPD-9724_NADP_NADPH; QR1; dehydrogenase, reduced nicotinamide adenine dinucleotide (phosphate, quinone); diaphorase; flavoprotein NAD(P)H-quinone reductase; menadione oxidoreductase; menadione reductase; naphthoquinone reductase; p-benzoquinone reductase; phylloquinone reductase; reduced NAD(P)H dehydrogenase; reduced nicotinamide-adenine dinucleotide (phosphate) dehydrogenase; viologen accepting pyridine nucleotide oxidoreductase; vitamin K reductase; vitamin-K reductase): NADPH + H+ + Menaquinone6 = NADP + Menaquinol6
